Organism: Escherichia coli
Category: Metabolite Pathway / Metabolic

Description
Fatty acid oxidation is also known as beta-oxidation. Fatty acids are an important energy source because they are anhydrous and can be reduced. Fatty acids are good sources of energy as they yield more energy than carbohydrates. The fatty acid oxidation pathway degrades fatty acids into acetyl-CoA under anaerobic and aerobic conditions. Enzymes of this pathway can process short and long chain fatty acids. The first step in the pathway is the conversion of acyl-CoA to enoyl-CoA. The pathway continues in a cycle, each turn removing two carbon atoms from the input acyl-CoA to produce acetyl-CoA. Each turn also produces NADH.

Proteins
3-ketoacyl-CoA thiolase (fadA, P21151); Short-chain-fatty-acid--CoA ligase (fadK, P38135); Fatty acid oxidation complex subunit alpha (fadB, B7L9A7); 3-ketoacyl-CoA thiolase_ (fadI, P76503); 2,3-dehydroadipyl-CoA hydratase (paaF, P76082); Fatty acid oxidation complex subunit alpha_ (fadJ, P77399)

Metabolites
(2E)-Tetradecenoyl-CoA; (S)-3-Hydroxytetradecanoyl-CoA; 3-Oxotetradecanoyl-CoA; Acetyl-CoA; Adenosine monophosphate; Adenosine triphosphate; Coenzyme A; Hydrogen Ion; Myristic acid; NAD; NADH; Palmityl-CoA; Reduced electron-transfer flavoprotein; Tetradecanoyl-CoA; Water; an oxidized electron-transfer flavoprotein

Steps
1. Coenzyme A + Myristic acid + Adenosine triphosphate => Adenosine monophosphate + Tetradecanoyl-CoA; catalysed by Short-chain-fatty-acid--CoA ligase (fadK)
2. an oxidized electron-transfer flavoprotein + Hydrogen Ion + Tetradecanoyl-CoA => (2E)-Tetradecenoyl-CoA + Reduced electron-transfer flavoprotein; spontaneous
3. (2E)-Tetradecenoyl-CoA => Water + (S)-3-Hydroxytetradecanoyl-CoA; catalysed by 2,3-dehydroadipyl-CoA hydratase (paaF)
4. (S)-3-Hydroxytetradecanoyl-CoA + NAD => NADH + Hydrogen Ion + 3-Oxotetradecanoyl-CoA; catalysed by 2,3-dehydroadipyl-CoA hydratase (paaF)
5. Coenzyme A + 3-Oxotetradecanoyl-CoA => Palmityl-CoA + Acetyl-CoA; catalysed by acetyl-CoA C-acyltransferase (fadA, fadI)
6. (S)-3-Hydroxytetradecanoyl-CoA => (2E)-Tetradecenoyl-CoA; catalysed by FadJ component of anaerobic fatty acid oxidation complex (fadJ), Fatty acid oxidation complex subunit alpha (fadB)

Linked pathways
fatty acid oxidation (palmitate) (SMP01039)

References
PMID 12535077, PMID 6271734, PMID 15213221, PMID 9748275, PMID 9097039, PMID 9278503, PMID 16738553, PMID 9205837, PMID 2191949, PMID 2204034, PMID 1699931, PMID 19165319

Pathway: Fatty Acid Oxidation (Myristate) (SMP0001037, PW001021)